Ammonium chloride (JAN/USP)
KEGG drug D01139
Also called: Conclyte-A (TN)

Properties
  Formula: Cl. NH4
  Exact mass: 53.0032
  Mol weight: 53.49

Efficacy
  Replenisher (electrolyte)

Classification
  Anatomical Therapeutic Chemical (ATC) classification > B BLOOD AND BLOOD FORMING ORGANS > B05 BLOOD SUBSTITUTES AND PERFUSION SOLUTIONS > B05X I.V. SOLUTION ADDITIVES > B05XA Electrolyte solutions > B05XA04 Ammonium chloride
  Anatomical Therapeutic Chemical (ATC) classification > G GENITO URINARY SYSTEM AND SEX HORMONES > G04 UROLOGICALS > G04B UROLOGICALS > G04BA Acidifiers > G04BA01 Ammonium chloride
  Therapeutic category of drugs in Japan > 3  Agents affecting metabolism > 33  Blood and body fluid agents > 331  Blood substitutes > 3319  Others
  Risk category of Japanese OTC drugs > Third-class OTC drugs > Inorganic and organic chemicals > Ammonium chloride

Comment
  Same as: C12538
  Therapeutic category: 3319
  ATC code: B05XA04 G04BA01
  Product: D01139<JP>

Cross-references
  CAS: 12125-02-9
  PubChem: 7848202
  ChEBI: 31206
  NIKKAJI: J43.634H
